Organism: Homo sapiens

Regulation collected from pathway and interaction resources:
MYC (Myc proto-oncogene protein) activates [this gene product] [SPIKE; PMID 17093053]
Binding partners, no direction known: SLC30A6 [BioGRID, HINT, IntAct; PMID 21402707, 15994300, 19759014, 25657003, 35271311]

Intercellular roles and location: intracellular, plasma membrane, receptor, transmembrane

Target: SLC30A5
Identifier: Q8TAD4
Protein name: Proton-coupled zinc antiporter SLC30A5